OR52E5: pathway-derived functional interactions
Reactome functional interaction network. Organism: Homo sapiens.

OR52E5 is acted on by [activation] REEP1.
OR52E5 is functionally linked, without direction, to [same complex, shared input] RTP1, RTP2.